Organism: Nostoc sp. PCC 7120
Source: RegPrecise 3
Regulator type: Transcription factor
Regulation mode: repressor
Size: 4 genes in 3 operons
Method: comparative genomics reconstruction; positions are relative to the first gene's start codon

Regulated operons:
Operon groEL2
  Site: TTAGCACTC-(9)-GAGTGCTAA at -59 (score 10.2)
  groEL2 (alr1896): Heat shock protein 60 family chaperone GroEL
Operon SYNPCC7002_A0107
  Site: TTAGCACTC-(9)-GAGTGCTAA at -166 (score 10.2)
  SYNPCC7002_A0107 (all4757): Conserved hypothetical protein
Operon groES-groEL
  Site: TTAGCACTC-(9)-GAGTGCTAA at -45 (score 10.2)
  groES (alr3661): Heat shock protein 60 family co-chaperone GroES
  groEL (alr3662): Heat shock protein 60 family chaperone GroEL

Regulon: HrcA regulon
Biological process: Heat shock response
Effector: Heat shock
Regulator family: HrcA
Regulator locus tag: alr4044
Regulog: HrcA - Cyanobacteria
